A KEGG ortholog group

[Reactions catalysed]
- Protein N(pi)-phospho-L-histidine + 2-O-(alpha-D-Mannosyl)-D-glycerate <=> Protein histidine + 2-O-(6-Phospho-alpha-mannosyl)-D-glycerate (R11169)

[Pathways]
- Phosphotransferase system (PTS) (map02060)

[Functional classification]
- KEGG Orthology (KO) > Brite Hierarchies > Protein families: signaling and cellular processes > Transporters
- Enzymes > 2. Transferases > 2.7  Transferring phosphorus-containing groups > 2.7.1  Phosphotransferases with an alcohol group as acceptor > 2.7.1.195  protein-Npi-phosphohistidine---2-O-alpha-mannosyl-D-glycerate phosphotransferase
- Transporters > Phosphotransferase system (PTS) > Enzyme II > 2-O-A-Mannosyl-D-glycerate-specific II component

The ortholog described above: 2-O-A-mannosyl-D-glycerate PTS system EIIABC component
KEGG ortholog K11200
Symbol: mngA, hrsA
EC: 2.7.1.195

[Genes in model organisms]
- Escherichia coli K-12 MG1655: mngA

[Cross-references]
- COG: COG1762 COG1445 COG1299
- GO: 0008982 0090581
- TC: 4.A.2.1.3

[References]
- Sampaio MM et al. Phosphotransferase-mediated transport of the osmolyte 2-O-alpha-mannosyl-D-glycerate in Escherichia coli occurs by the product of the mngA (hrsA) gene and is regulated by the mngR (farR) gene product acting as repressor. J Biol Chem 279:5537-48 (2004) doi:10.1074/jbc.M310980200
